Pathway: tricarboxylic acid cycle
Organism: Salmonella paratyphi B (strain ATCC BAA-1250 / SPB7)

Class: Carbohydrate metabolism

Sub-pathway: succinate from succinyl-CoA (ligase route)
Step 1 of 1: Succinate--CoA ligase [ADP-forming] subunit beta, gene sucC (SPAB_02796), UniProt A9MTQ2, EC 6.2.1.5
  succinyl-CoA + ADP + phosphate => succinate + ATP + CoA [RHEA:17661]
  succinyl-CoA + GDP + phosphate => GTP + succinate + CoA [RHEA:22120]
  Cofactors: Mg(2+)
  Evidence for the pathway: by sequence model
